# 3,5-Dihydroxy-1,4-naphthoquinone
KEGG compound C04110

Properties:
  Formula: C10H6O4
  Exact mass: 190.0266
  Mol weight: 190.15

Reactions:
  2 Juglone + Oxygen <=> 2 3,5-Dihydroxy-1,4-naphthoquinone (R04327, EC 1.17.3.4)
  2 Naphthalene-1,2,4,8-tetrol + Oxygen <=> 2 3,5-Dihydroxy-1,4-naphthoquinone + 2 H2O (R11496, EC 1.17.3.4)

Cross-references:
  PubChem: 6800
  KNApSAcK: C00049089
  NIKKAJI: J13.305A
